A KEGG ortholog group

## Functional classification
* KEGG Orthology (KO) > Brite Hierarchies > Protein families: genetic information processing > Chaperones and folding catalysts
* Chaperones and folding catalysts > Heat shock proteins > HSP40 / DNAJ

Name of this ortholog: DnaJ homolog subfamily B member 5
KEGG ortholog K09511
Symbol: DNAJB5

## Genes in model organisms
* Homo sapiens (human): DNAJB5
* Mus musculus (house mouse): Dnajb5
* Drosophila melanogaster (fruit fly): CG5001
* Caenorhabditis elegans (nematode): dnj-13
* Rattus norvegicus (rat): Dnajb5
* Danio rerio (zebrafish): dnajb5, zgc:122979

## References
* Ohtsuka K and Hata M. Mammalian HSP40/DNAJ homologs: cloning of novel cDNAs and a proposal for their classification and nomenclature. Cell Stress Chaperones 5:98-112 (2000) PMID:11147971
